# angiopoietin-like 8
KEGG ortholog K22289
Symbol: ANGPTL8, RIFL

Pathways:
Cholesterol metabolism (map04979)

Genes in model organisms:
Homo sapiens (human): ANGPTL8
Mus musculus (house mouse): Angptl8
Rattus norvegicus (rat): Angptl8
Danio rerio (zebrafish): angptl8

References:
Ren G et al. Identification of RIFL, a novel adipocyte-enriched insulin target gene with a role in lipid metabolism. Am J Physiol Endocrinol Metab 303:E334-51 (2012) PMID:22569073
